2-((dimethylamino)methyl)-9-hydroxythieno(2,3-c)isoquinolin-5(4H)-one
organism not stated, Comparative Toxicogenomics Database, MeSH C000595230

2-((dimethylamino)methyl)-9-hydroxythieno(2,3-c)isoquinolin-5(4H)-one results in decreased activity of protein:
- PARP1 (PMID 27704718)
